MUC20
Organism: Homo sapiens
Identifier: Q8N307
Protein name: Mucin-20

Regulation collected from pathway and interaction resources:
MET (Hepatocyte growth factor receptor) acts on MUC20 [Cellinker, HPRD, PhosphoPoint, Wang; PMID 28536399, 15314156]
AR (Androgen receptor) regulates transcription of MUC20 [HTRIdb; PMID 20610535]

Intercellular roles and location: adhesion, cell adhesion, ecm, intracellular, plasma membrane, secreted